MRN (MRE11-RAD50-NBS1)
Signalling relations curated in SPIKE. Organism: Homo sapiens.
RECREUTE TO dsb

- Complex with members: RAD50, NBN, MRE11
- Member of: BASC (complex)
- Upstream: DSB activates (+) MRN by physical interaction, acting on NBN [Lee 2005, PMID 15790808] [Riches 2008, PMID 18644834]
- Upstream: RBBP8 activates (+) MRN by physical interaction, acting on MRE11 [Sartori 2007, PMID 17965729]
- Downstream: MRN activates (+) Damage processing [Shrivastav 2008, PMID 18157161]
- Downstream: MRN activates (+) ATM by physical interaction [Lee 2007, PMID 18066086] [Branzei 2008, PMID 18285803]
- Downstream: MRN activates (+) RECQL5 by physical interaction [Zheng 2009, PMID 19270065]
- Downstream: MRN activates (+) the regulation of TOPBP1 by ATM by physical interaction, acting on ATM [Yoo 2009, PMID 19279141]
- Downstream: MRN activates (+) RBBP8 by physical interaction [Sartori 2007, PMID 17965729]
- Downstream: MRN activates (+) the regulation of ssDNA by DSB, acting on DSB [Sartori 2007, PMID 17965729]
- Interacts with: MDC1 [PMID 15279781]; DCLRE1B (IP) [PMID 18469862]; RBBP8 (IP) [PMID 17965729]; RECQL5 (IP) [PMID 19270065]